# Prolyl endopeptidase FAP (gene FAP, UniProt P97321, HMDBP13492); also called Dipeptidyl peptidase FAP, Fibroblast activation protein alpha, Gelatine degradation protease FAP, Integral membrane serine protease, Post-proline cleaving enzyme, Serine integral membrane protease, Surface-expressed protease, FAPalpha, SIMP, Seprase

Organism: Mus musculus
EC: 3.4.21.26, 3.4.14.5, 3.4.21.-
Specific function: Cell surface glycoprotein serine protease that participates in extracellular matrix degradation and involved in many cellular processes including tissue remodeling, fibrosis, wound healing, inflammation and tumor growth. Both plasma membrane and soluble forms exhibit post-proline cleaving endopeptidase activity, with a marked preference for Ala/Ser-Gly-Pro-Ser/Asn/Ala consensus sequences, on substrate such as alpha-2-antiplasmin SERPINF2 and SPRY2. Degrade also gelatin, heat-denatured type I collagen, but not native collagen type I and IV, vibronectin, tenascin, laminin, fibronectin, fibrin or casein. Also has dipeptidyl peptidase activity, exhibiting the ability to hydrolyze the prolyl bond two residues from the N-terminus of synthetic dipeptide substrates provided that the penultimate residue is proline, with a preference for Ala-Pro, Ile-Pro, Gly-Pro, Arg-Pro and Pro-Pro. Natural neuropeptide hormones for dipeptidyl peptidase are the neuropeptide Y (NPY), peptide YY (PYY), substance P (TAC1) and brain natriuretic peptide 32 (NPPB). The plasma membrane form, in association with either DPP4, PLAUR or integrins, is involved in the pericellular proteolysis of the extracellular matrix (ECM), and hence promotes cell adhesion, migration and invasion through the ECM. Plays a role in tissue remodeling during development and wound healing. Participates in the cell invasiveness towards the ECM in malignant melanoma cancers. Enhances tumor growth progression by increasing angiogenesis, collagen fiber degradation and apoptosis and by reducing antitumor response of the immune system. Promotes glioma cell invasion through the brain parenchyma by degrading the proteoglycan brevican. Acts as a tumor suppressor in melanocytic cells through regulation of cell proliferation and survival in a serine protease activity-independent manner.
Domains: DPPIV_N (PF00930), Peptidase_S9 (PF00326)

## Associated metabolites
Fibrin; Neuropeptide Y; Prolyl

## Gene Ontology
Biological process: proteolysis involved in cellular protein catabolic process; endothelial cell migration; angiogenesis; mitotic cell cycle arrest; cell adhesion; melanocyte apoptotic process; melanocyte proliferation; negative regulation of cell proliferation involved in contact inhibition; negative regulation of extracellular matrix disassembly; proteolysis; negative regulation of extracellular matrix organization; positive regulation of cell cycle arrest; positive regulation of execution phase of apoptosis; regulation of collagen catabolic process
Cellular component: peptidase complex; lamellipodium membrane; lamellipodium; plasma membrane; extracellular space; cell surface; cell junction; integral to membrane; apical part of cell; basal part of cell; ruffle membrane
Molecular function: protease binding; integrin binding; serine-type endopeptidase activity; dipeptidyl-peptidase activity; endopeptidase activity; identical protein binding; serine-type peptidase activity; protein homodimerization activity; peptidase activity

## References
PMID 15489334, PMID 24371721, PMID 9139873, PMID 9688278, PMID 10629066, PMID 11330865, PMID 15133496, PMID 23710635